Regulated entity: CD209
Type: protein
Organism: Homo sapiens
Identifier: Q9NNX6
Protein name: CD209 antigen

Curated causal relations that act on it:
- S (Spike glycoprotein, Severe acute respiratory syndrome-related coronavirus) up-regulates the activity of CD209 by binding.
  Evidence (PMID 15479853; Homo sapiens): Here we show that DC-SIGN and DC-SIGNR enhance infection mediated by the glycoprotein (GP) of Marburg virus (MARV) and the S protein of severe acute respiratory syndrome coronavirus and might promote viral dissemination.